CellML model, repository biosimulations/biosimulations-physiome: Weinstein_2000_AE1

Publication: PMID 10894785

This is the CellML description of the Weinstein 2000 quantitative model of AE1 (Cl/HCO3 exchanger)
renal ion transport kidney medullary collecting duct

Component concentrations
  values: HCO3_int = 1 mM, HCO3_ext = 26 mM, Cl_int = 29 mM, Cl_ext = 114 mM
  d(HCO3_int)/dtime = 1
  d(HCO3_ext)/dtime = 0
  d(Cl_int)/dtime = 0
  d(Cl_ext)/dtime = 0